transcription termination factor 2
KEGG ortholog K15173
Symbol: TTF2
EC: 5.6.2.-

[Functional classification]
  KEGG Orthology (KO) > Brite Hierarchies > Protein families: genetic information processing > Transcription machinery
  Transcription machinery > Eukaryotic type > RNA polymerase II system > Other transcription-related factors > Transcription termination factor

[Genes in model organisms]
  Homo sapiens (human): TTF2
  Mus musculus (house mouse): Ttf2
  Drosophila melanogaster (fruit fly): CG10445, lds
  Caenorhabditis elegans (nematode): F54E12.2, T23H2.3
  Rattus norvegicus (rat): Ttf2
  Danio rerio (zebrafish): ttf2

[References]
  Jiang Y et al. Involvement of transcription termination factor 2 in mitotic repression of transcription elongation. Mol Cell 14:375-85 (2004) doi:10.1016/S1097-2765(04)00234-5
